IDH3G (Homo sapiens): relations recorded in Comparative Toxicogenomics Database
Pathway Commons computed the links between genes from records about chemicals. Many just mean that two genes share a chemical or a treatment in the cited papers.

IDH3G has its state changed by F2 [PMID 2125206, 16737955]; IL6 [PMID 16737955, 24576911]; LEP [PMID 10965932, 16737955]; SLC11A2 [PMID 16737955, 23764342]; SLC30A10 [PMID 16737955, 22926781, 24576911, 26628504, 28860195]; SLC39A14 [PMID 16737955, 24576911, 28860195]; SLC40A1 [PMID 16737955, 22178646]; TF [PMID 8782865, 16737955]; TRPV6 [PMID 16737955, 21146870].
IDH3G is affected by 4,4'-sulfonyldiphenol [PMID 31945527]; Bisphenol B [PMID 34186270]; CH-223191 [PMID 29704546]; FR900359 [PMID 37730182]; Gold [PMID 28433809]; Manganese; N(alpha)-methyl-L-tryptophan [PMID 31054353]; Selenium [PMID 19244175]; Vitamin E [PMID 19244175]; all-trans-retinoic acid [PMID 33167477]; aristolochic acid A [PMID 33212167]; benzo[a]pyrene [PMID 27901495]; benzo[e]pyrene [PMID 30157460]; bisphenol A [PMID 37567409]; bisphenol F [PMID 34186270]; cannabidiol [PMID 30096889]; diazinon [PMID 22964155]; hydralazine [PMID 17183730]; ivermectin [PMID 32959892]; methapyrilene [PMID 30157460]; ochratoxin A [PMID 19287073]; phenobarbital [PMID 19159669]; poly(ethylene imine) [PMID 28433809]; potassium chromate [PMID 22714537]; sunitinib [PMID 31533062].
IDH3G is affected by valproic acid [PMID 17183730, 29154799].